Monoethylglycinexylidide (cpd16375) in ModelSEED biochemistry

formula C12H19N2O, charge 1, mass 207.0; SMILES CC[NH2+]CC(=O)Nc1c(C)cccc1C; InChIKey WRMRXPASUROZGT-UHFFFAOYSA-O

KEGG C16561; BiGG meglyxyl

Formed in:
- Lidocaine <=> Monoethylglycinexylidide (rxn11821, EC 1.14.14.1)
- 2,6-DMA => Monoethylglycinexylidide (rxn11823)
- Monoethylglycinexylidide [outside] <=> Monoethylglycinexylidide [inside] (rxn34426)
- 2 O2 + Lidocaine => 2 Formate + 2 H+ + Monoethylglycinexylidide (rxn34683)
Consumed in:
- Monoethylglycinexylidide => GX (rxn11824)
- Monoethylglycinexylidide => 3-Hydroxymonoethylglycinexylidide (rxn11826)
- H2O + Monoethylglycinexylidide <=> H+ + 2,6-DMA + N-Ethylglycine (rxn12033, EC 3.1.1.1)